# SR-related and CTD-associated factor 4
KEGG ortholog K13167
Symbol: SCAF4, SFRS15

Functional classification
- KEGG Orthology (KO) > Brite Hierarchies > Protein families: genetic information processing > Transcription machinery
- KEGG Orthology (KO) > Brite Hierarchies > Protein families: genetic information processing > Spliceosome
- Transcription machinery > Eukaryotic type > RNA polymerase II system > Other transcription-related factors > Transcription termination factor
- Spliceosome > Other splicing related proteins > Spliceosome associated proteins (SAPs) > SR proteins

Genes in model organisms
- Homo sapiens (human): SCAF4
- Mus musculus (house mouse): Scaf4
- Caenorhabditis elegans (nematode): nrd-1
- Rattus norvegicus (rat): Scaf4
- Danio rerio (zebrafish): scaf4a

References
- Becker R et al. Snapshots of the RNA processing factor SCAF8 bound to different phosphorylated forms of the carboxyl-terminal domain of RNA polymerase II. J Biol Chem 283:22659-69 (2008) doi:10.1074/jbc.M803540200
